13-cis-retinal
Homo sapiens, Comparative Toxicogenomics Database, MeSH C031338

13-cis-retinal results in increased activity of protein:
- CYP3A4 (PMID 16632523)

Interactions in context:
- 13-cis-retinal promotes the reaction [[RXRA protein binds to NR1I2 protein] which results in increased expression of CYP3A4 mRNA] (PMID 16632523)
